EWSR1: pathway-derived functional interactions
Reactome functional interaction network. Organism: Homo sapiens.

- EWSR1 is acted on by [expression control] EP300.
- EWSR1 is functionally linked, without direction, to [same complex, shared input] BARD1.